MNXR99226: Fatty acid omega-hydroxylase

Reaction: H(+) + dodecanoate + O2 + NADPH = 12-hydroxydodecanoate + NADP(+) + H2O
Mass and charge balanced.
Compounds:
- H(+) (MNXM1; mnx:PROTON), H, charge 1, SMILES [H+]
- dodecanoate (MNXM402; chebi:18262), C12H23O2, charge -1, SMILES CCCCCCCCCCCC(=O)[O-]
- O2 (MNXM735438; chebi:15379), O2, charge 0, SMILES O=O
- NADPH (MNXM738702; chebi:57783), C21H26N7O17P3, charge -4, SMILES NC(=O)C1=CN([C@@H]2O[C@H](COP(=O)([O-])OP(=O)([O-])OC[C@H]3O[C@@H](N4C=NC5=C4N=CN=C5N)[C@H](OP(=O)([O-])[O-])[C@@H]3O)[C@@H](O)[C@H]2O)C=CC1
- 12-hydroxydodecanoate (MNXM2457; chebi:36204), C12H23O3, charge -1, SMILES O=C([O-])CCCCCCCCCCCO
- NADP(+) (MNXM5; chebi:58349), C21H25N7O17P3, charge -3, SMILES NC(=O)C1=CC=C[N+]([C@@H]2O[C@H](COP(=O)([O-])OP(=O)([O-])OC[C@H]3O[C@@H](N4C=NC5=C4N=CN=C5N)[C@H](OP(=O)([O-])[O-])[C@@H]3O)[C@@H](O)[C@H]2O)=C1
- H2O (WATER; mnx:WATER), H2O, charge 0, SMILES [H]O[H]
EC numbers: 1.14.13.-

The same reaction in each source database:
- BiGG FAH1 (Fatty acid omega-hydroxylase): H2O H2O + Nicotinamide adenine dinucleotide phosphate + Omega hydroxy dodecanoate (n-C12:0) = Dodecanoate (n-C12:0) + H+ + Nicotinamide adenine dinucleotide phosphate - reduced + O2 O2
- ModelSEED rxn21636 (laurate hydroxylase; RXN-11324.c): NADPH + O2 + H+ + ddca = H2O + NADP + 12-Hydroxydodecanoic acid
- VMH FAH1: O2 + h + Nicotinamide adenine dinucleotide phosphate - reduced + laurate => Water + Nicotinamide adenine dinucleotide phosphate + omega hydroxy dodecanoate (n-C12:0)
